Curated chemical-gene interactions, Comparative Toxicogenomics Database
Organism: Mus musculus

Interactions in context:
- the compound inhibits the reaction [Doxorubicin results in increased expression of TNNI3 protein] (PMID 20599921)

Effects on cell and tissue processes:
- the compound results in increased positive regulation of neutrophil extravasation, in Peritoneal Cavity (PMID 23937860)

Compound: Interleukin 1 Receptor Antagonist Protein (MeSH D053590)
